Organism: Arabidopsis thaliana
Source: PlantGSEA

Genes (15):
- AT2G26800 (Aldolase superfamily protein)
- AT5G09300 (thiamine diphosphate-binding fold (THDP-binding) superfamily protein)
- ATBCAT-5 (branched-chain amino acid aminotransferase 5 / branched-chain amino acid transaminase 5 (BCAT5))
- BCAT-1 (branched-chain amino acid transaminase 1)
- BCAT-2 (branched-chain amino acid transaminase 2)
- BCAT3 (branched-chain aminotransferase 3)
- BCAT7 (D-aminoacid aminotransferase-like PLP-dependent enzymes superfamily protein)
- BCE2 (2-oxoacid dehydrogenases acyltransferase family protein)
- DIN4 (Transketolase family protein)
- IVD (isovaleryl-CoA-dehydrogenase)
- MCCA (methylcrotonyl-CoA carboxylase alpha chain)
- MCCB (3-methylcrotonyl-CoA carboxylase)
- mtLPD2 (lipoamide dehydrogenase 2)
- TAA1 (uncharacterized protein)
- TAR1 (tryptophan aminotransferase related 1)

Gene list: LEUCINE_DEGRADATION_I
leucine degradation I
Collection: other
